Automatic matches of the figure's words to Homo sapiens gene names (unchecked): FN1, CTRL, CDC42, RHO

Caption: “Regulation of actin cytoskeleton” (mmu04810) KEGG pathway at different α-CD/MOR doses. A schematic representation of a comparison of the main DEGs involved in the pathway related to the regulation of actin cytoskeleton for CTRL vs. α-CD/MOR 0.5 μM-96 h, CTRL vs. α-CD/MOR 5 μM-96 h, CTRL vs. α-CD/MOR 10 μM-96 h. Red background is related to upregulated proteins while the green one is related to downregulated proteins. The yellow background is present to highlight a protein made by both upregulated and downregulated genes. Solid line represent direct connection between protein while dashed one highlight undirected activation of processes
Paper: α-Cyclodextrin/Moringin Impacts Actin Cytoskeleton Dynamics with Potential Implications for Synaptic Organization: A Preliminary Transcriptomic Study in NSC-34 Motor Neurons. Agnese Gugliandolo, et al. Int J Mol Sci. 2025 Sep;26(17). PMC12428659, F8
Pathway figure: “Regulation of actin cytoskeleton” (mmu04810) KEGG pathway at different Alpha-CD/MOR doses
